Caption: Local diagram of purine metabolic pathway. A gene with a green background indicates it is down-regulated, and a gene with a red background indicates it is up-regulated
Paper: Transcriptome analysis of perforated small cocoon from Bombyx mori mutants. Keyi Zhou, et al. Sci Rep. 2026;16(NA). PMC12914014, F10
Pathway figure: Local diagram of purine metabolic pathway
